An enzyme

Reaction
  2 L-glutamate + 2 oxidized ferredoxin = L-glutamine + 2-oxoglutarate + 2 reduced ferredoxin + 2 H+ (overall reaction)
  (1a) L-glutamate + NH3 = L-glutamine + H2O
  (1b) L-glutamate + 2 oxidized ferredoxin + H2O = NH3 + 2-oxoglutarate + 2 reduced ferredoxin + 2 H+

Reactions in KEGG
  L-Glutamine + H2O <=> L-Glutamate + Ammonia (R00256)
  2 L-Glutamate + 2 Oxidized ferredoxin <=> L-Glutamine + 2-Oxoglutarate + 2 Reduced ferredoxin + 2 H+ (R00021)
  L-Glutamate + 2 Oxidized ferredoxin + H2O <=> Ammonia + 2-Oxoglutarate + 2 Reduced ferredoxin + 2 H+ (R10086)

Substrates
  L-glutamate; oxidized ferredoxin; NH3; H2O

Products
  L-glutamine; 2-oxoglutarate; reduced ferredoxin; H+; H2O; NH3

Pathways
  Glyoxylate and dicarboxylate metabolism (map00630)
  Nitrogen metabolism (map00910)
  Microbial metabolism in diverse environments (map01120)

Name of this enzyme: glutamate synthase (ferredoxin)
EC 1.4.7.1
Class: Oxidoreductases > Acting on the CH-NH2 group of donors > With an iron-sulfur protein as acceptor
Systematic name: L-glutamate:ferredoxin oxidoreductase (transaminating)
Also called: ferredoxin-dependent glutamate synthase; ferredoxin-glutamate synthase; glutamate synthase (ferredoxin-dependent)

Comment
  Binds a [3Fe-4S] cluster as well as FAD and FMN. The protein is composed of two domains, one hydrolysing L-glutamine to NH3 and L-glutamate (cf. EC 3.5.1.2, glutaminase), the other combining the produced NH3 with 2-oxoglutarate to produce a second molecule of L-glutamate. The NH3 is channeled through a 24 A channel in the active protein. No hydrolysis of glutamine takes place without ferredoxin and 2-oxoglutarate being bound to the protein [5,6].

Orthologs
  glutamate synthase (ferredoxin) (GLU, gltS, K00284): Arabidopsis GLU2, GLU1

History
  EC 1.4.7.1 created 1976, modified 2012

References
  Galvan F et al. Purification and molecular properties of ferredoxin-glutamate synthase from Chlamydomonas reinhardii. Planta 162:180-7 (1984) PMID:24254054
  Lea PJ and Miflin BJ. Alternative route for nitrogen assimilation in higher plants. Nature 251:614-6 (1974) PMID:4423889
  Ravasio S et al. Properties of the recombinant ferredoxin-dependent glutamate synthase of Synechocystis PCC6803. Comparison with the Azospirillum brasilense NADPH-dependent enzyme and its isolated alpha subunit. Biochemistry 41:8120-33 (2002) PMID:12069605
  Navarro F et al. Ferredoxin-dependent iron-sulfur flavoprotein glutamate synthase (GlsF) from the  Cyanobacterium synechocystis sp. PCC 6803: expression and assembly in Escherichia coli. Arch Biochem Biophys 379:267-76 (2000) PMID:10898944
  van den Heuvel RH et al. Structural studies on the synchronization of catalytic centers in glutamate synthase. J Biol Chem 277:24579-83 (2002) PMID:11967268
  van den Heuvel RH et al. The active conformation of glutamate synthase and its binding to ferredoxin. J Mol Biol 330:113-28 (2003) PMID:12818206
